Pathway figure: T-cell polarizing factors
Paper: Immunological decision-making: how does the immune system decide to mount a helper T-cell response?. Gerard E Kaiko, et al. Immunology. 2008 Mar;123(3):326-338. PMC2433332, F3
Automatic matches of the figure's words to Homo sapiens gene names (unchecked): CD28, CD4, LAT, JAK2, JAK1, JAK3, TYK2, STAT3

Caption: T-cell polarizing factors. T-cell receptors (TCRs) on the naïve T-cell (Th0) bind to antigen presented by antigen-presenting cells (APCs), which leads to the tyrosine phosphorylation of immuno-receptor tyrosine-based activation motifs (ITAMs). This induces the release of adaptor molecules [e.g. linker for activated T cells (LAT), protein kinase C], which results in the sequential activation of GTPases, mitogen-activated protein kinases (MAPKs) and activator protein-1 (AP-1), which induces T-cell proliferation (a) Upon T-cell activation, phospholipase C (PLC) activity is induced, which breaks down membrane-associated phosphatidylinositol-bis-phosphate (PIP2) into the intracellular second messengers inositol-1,4,5-trisphosphate (IP3) and diacylglycerol (DAG). IP3 induces calcium release, which results in cytokine expression, and DAG stimulates protein kinase C and causes T-cell activation through the MAPK pathway. The type of cytokine expressed is the most important factor influencing the phenotype of the developing T cells. Cytokines bind to their receptors on Th0 cells and activate Janus kinase and signal transducers and activators of transcription (JAK-STAT) pathways. Different combinations of JAK and STAT molecules are generated in response to different cytokines and induce different signaling cascades, which drive the development of the specific T-cell phenotype. Interferon-γ (IFN-γ) and interleukin (IL)-12 induce JAK1/2 and STAT1/3/4 to stimulate T-bet and further IFN-γ production, resulting in a T helper type-1 (Th1) response, whereas IL-4 triggers JAK1/3 and STAT6 to activate GATA-3 and a T helper type-2 (Th2) response. Features of Th1 cells: Th1 cytokines; increased Ca2+, IFN-γ and IL-12; decreased protein kinase C and GATA-3 (IFN-γ and IL-12 mediated). Features of Th2 cells: Th2 cytokines; increased monocytic chemotactic protein-1 (MCP-1) and protein kinase C; decreased Ca2+. CTLA-4, cytotoxic T lymphocyte antigen-4; NFAT, nuclear factor of activated T cells.
